Pathway figure: Genetic evidence for the requirements of antroquinonol biosynthesis by Antrodia camphorata during liquid-state fermentation
Paper: Genetic evidence for the requirements of antroquinonol biosynthesis by Antrodia camphorata during liquid-state fermentation. Yongjun Xia, et al. J Ind Microbiol Biotechnol. 2022 Jan;49(1):kuab086. PMC9113095, F8
Possible Homo sapiens genes, matched automatically to the figure's text: COQ2, COQ3, COQ5

Caption: The global pathway of AQ synthesis in A. camphorata. As a precursor, UQ0 could significantly reduce the synthesis steps of AQ.
